Regulon: LexA regulon
Organism: Planctomyces maris DSM 8797
Source: RegPrecise 3
Regulator type: Transcription factor
Regulation mode: repressor
Size: 2 genes in 2 operons
Method: comparative genomics reconstruction; positions are relative to the first gene's start codon
Biological process: SOS response
Effector: DNA damage
Regulator family: LexA
Regulator locus tag: PM8797T_01334, PM8797T_16700
Regulog: LexA - Planctomycetes

Regulated operons:
Operon lexA
  Site: CCCAAAATGTTTTTTTG at -101 (score 3.7)
  lexA (PM8797T_01334): SOS-response repressor and protease LexA (EC 3.4.21.88)
Operon recA
  Site: CTCGAACTCATTGCGGG at -47 (score 5.4)
  recA (PM8797T_17684): Recombinase A
